Caption: Exogenous toxicants such as cigarette smoke extracts, flame retardants and bacterial lipopolysaccharide are major toxicants that activate the inflammation-oxidative stress promoted aging phenotype in PTB and preterm premature rupture of the membranes (pPROM).
Paper: p38 Mitogen Activated Protein Kinase (MAPK): A New Therapeutic Target for Reducing the Risk of Adverse Pregnancy Outcomes. Ramkumar Menon, et al. Expert Opin Ther Targets. ;20(12):1397-1412. PMC5182513, F3
Pathway figure: p38 Mitogen Activated Protein Kinase (MAPK): A New Therapeutic Target for Reducing the Risk of Adverse Pregnancy Outcomes
